A KEGG ortholog group

## Reactions catalysed
* Phenolic phosphate + CO2 + H2O <=> 4-Hydroxybenzoate + Orthophosphate (R05603)

## Pathways
* Aminobenzoate degradation (map00627)
* Microbial metabolism in diverse environments (map01120)

## Functional classification
* Enzymes > 4. Lyases > 4.1  Carbon-carbon lyases > 4.1.1  Carboxy-lyases > 4.1.1.123  phenyl-phosphate phosphatase/carboxylase

This ortholog is phenyl-phosphate phosphatase/carboxylase subunit alpha.
KEGG ortholog K25932
Symbol: ppcA
EC: 4.1.1.123

## Cross-references
* COG: COG00043

## References
* Schuhle K and Fuchs G. Phenylphosphate carboxylase: a new C-C lyase involved in anaerobic phenol metabolism in Thauera aromatica. J Bacteriol 186:4556-67 (2004) doi:10.1128/JB.186.14.4556-4567.2004
